N-acetylgalactosaminoglycan deacetylase
EC 3.1.1.58
Class: Hydrolases > Acting on ester bonds > Carboxylic-ester hydrolases
Systematic name: N-acetyl-D-galactosaminoglycan acetylhydrolase
Also called: polysaccharide deacetylase (misleading); Vi-polysaccharide deacetylase; N-acetyl galactosaminoglycan deacetylase

Reaction
* N-acetyl-D-galactosaminoglycan + H2O = D-galactosaminoglycan + acetate

Reactions in KEGG
* N-Acetyl-D-galactosaminoglycan + H2O <=> D-Galactosaminoglycan + Acetate (R04146)

Substrates
* N-acetyl-D-galactosaminoglycan; H2O

Products
* D-galactosaminoglycan; acetate

History
* EC 3.1.1.58 created 1986

References
* Jorge JA et al. Purification and characterization of Neurospora crassa N-acetyl galactosaminoglycan deacetylase. Braz J Med Biol Res 15:29-34 (1982) PMID:6217857
